Kinetic measurements of one enzymatic reaction
Avian infectious bronchitis virus: Cysteine endopeptidases (EC 3.4.22), 1a (P0C6V3), rep (P0C6Y1). Source: Substrate specificity profiling and identification of a new class of inhibitor for the major protease of the SARS coronavirus (PMID 17605471).
  - forward direction
Murine hepatitis virus: Cysteine endopeptidases (EC 3.4.22), rep (P0C6X9), 1a (P0C6V0). Source: Substrate specificity profiling and identification of a new class of inhibitor for the major protease of the SARS coronavirus (PMID 17605471).
  - forward direction

Reaction: H2O + Acetyl-Thr-Ser-Ala-Val-Leu-His-7-amino-4-carbamoyl-coumarin <-> 7-Amino-4-carbamoyl-coumarin + Acetyl-Thr-Ser-Ala-Val-Leu-His (SABIO-RK)